A KEGG ortholog group

## Functional classification
- KEGG Orthology (KO) > Not Included in Pathway or Brite > Unclassified: metabolism > Enzymes with EC numbers
- Enzymes > 2. Transferases > 2.3  Acyltransferases > 2.3.2  Aminoacyltransferases > 2.3.2.13  this ortholog

This ortholog is protein-glutamine gamma-glutamyltransferase.
KEGG ortholog K22452
Symbol: tgpA
EC: 2.3.2.13

## Genes in model organisms
- Pseudomonas aeruginosa PAO1: PA2873

## Cross-references
- COG: COG1305
- GO: 0003810

## References
- Milani A et al. TgpA, a protein with a eukaryotic-like transglutaminase domain, plays a critical role in the viability of Pseudomonas aeruginosa. PLoS One 7:e50323 (2012) PMID:23209712
